Pathway: LPS lipid A biosynthesis
Organism: Bifidobacterium longum (strain NCC 2705)

Class: Bacterial outer membrane biogenesis

Member: Bifunctional protein GlmU, gene glmU (BL0964), UniProt Q8G5P1, EC 2.7.7.23, 2.3.1.157
  alpha-D-glucosamine 1-phosphate + acetyl-CoA = N-acetyl-alpha-D-glucosamine 1-phosphate + CoA + H(+) [RHEA:13725]
  N-acetyl-alpha-D-glucosamine 1-phosphate + UTP + H(+) = UDP-N-acetyl-alpha-D-glucosamine + diphosphate [RHEA:13509]
  Cofactors: Mg(2+)
  Location: Cytoplasm
  Evidence for the pathway: by sequence model
